A biochemical reaction

## Equation
trans-2,3-Epoxysuccinate + H2O <=> meso-Tartaric acid

## Compounds
- H2O (C00001, H2O)
- meso-Tartaric acid (C00552, C4H6O6)
- trans-2,3-Epoxysuccinate (C03548, C4H4O5)

## Substrate-product pairs
- meso-Tartaric acid / trans-2,3-Epoxysuccinate (RC00743)

## Pathways
- Glyoxylate and dicarboxylate metabolism (map00630)

Name of this reaction: trans-2,3-epoxysuccinate hydrolase
KEGG reaction R02547

## Enzymes
- 4.2.1.38 Transferred to (EC 3.3.2.4)

## Cross-references
- RHEA: 20743
